Organism: Saccharomyces cerevisiae S288C
Source: Saccharomyces Genome Database

Targets (9):
- HHT1 (YBR010W), histone H3: microarray RNA expression level
- SIT1 (YEL065W), siderophore transporter: microarray RNA expression level
- HXT9 (YJL219W), hexose transporter HXT9: microarray RNA expression level
- ASP3-1 (YLR155C), asparaginase ASP3-1: microarray RNA expression level
- ASP3-2 (YLR157C), asparaginase ASP3-2: microarray RNA expression level
- ASP3-3 (YLR158C), asparaginase ASP3-3: microarray RNA expression level
- ASP3-4 (YLR160C), asparaginase ASP3-4: microarray RNA expression level
- FRE7 (YOL152W), putative ferric-chelate reductase: microarray RNA expression level
- FIT3 (YOR383C), Fit3p: microarray RNA expression level

Regulator: NGG1
Regulator gene: YDR176W, histone acetyltransferase NGG1
